EC 4.1.2.44: 2,3-epoxybenzoyl-CoA dihydrolase (BRENDA)
Reaction: 2,3-epoxy-2,3-dihydrobenzoyl-CoA + 2 H2O = (3Z)-6-oxohex-3-enoyl-CoA + formate
Class: Lyases > Carbon-carbon lyases > Aldehyde-lyases
Synonyms: 2,3-epoxybenzoyl-CoA dihydrolase, benzoyl-CoA oxidation component C, benzoyl-CoA-dihydrodiol lyase, BoxC, dihydrodiol transforming enzyme
MetaCyc pathways: benzoyl-CoA degradation I (aerobic)

Protein in Aromatoleum evansii: boxC (Q84HH6) [Gescher 2002, Gescher 2005, Rather 2010]
Natural substrates and products in Aromatoleum evansii: 2,3-dihydro-2,3-dihydroxybenzoyl-CoA + H2O -> 3,4-dehydroadipyl-CoA semialdehyde + formate (the enzyme is involved in the aerobic benzoyl-CoA catabolic pathway. Benzoyl-CoA is oxidized to 2,3-dihydro-2,3-dihydroxybenzoyl-CoA (benzoyl-CoA dihydrodiol) by benzoyl-CoA oxygenase/reductase BoxBA in the presence of molecular oxygen. The next, ring cleaving step is catalysed by BoxC) [Gescher 2005]
Substrates and products in Aromatoleum evansii: 2,3-dihydro-2,3-dihydroxybenzoyl-CoA + H2O -> 3,4-dehydroadipyl-CoA semialdehyde + formate (NADPH and semicarbazide are analysed directly by NMR spectroscopy and mass spectrometry. The purified protein does not require molecular oxygen for activity) [Gescher 2005]; no activity with crotonyl-CoA [Gescher 2005]; 2,3-dihydro-2,3-dihydroxybenzoyl-CoA + H2O -> 3,4-dehydroadipyl-CoA semialdehyde + formate (2,3-dihydro-2,3-dihydroxybenzoyl-CoA is also named 2,3-epoxybenzoyl-CoA) [Rather 2010]
Cofactors in Aromatoleum evansii: the purified protein does not require divalent metals or any cosubstrates or coenzymes for activity [Gescher 2005]
Metals and ions in Aromatoleum evansii: the purified protein does not require divalent metals or any cosubstrates or coenzymes for activity [Gescher 2005]
Activators (+) in Aromatoleum evansii: addition of 1 mM thiamine diphosphate to the standard assay causes only a minimal stimulation (8%) [Gescher 2005]
Inhibitors (-) in Aromatoleum evansii: acetoacetyl-CoA (0.2 mM), a potential inhibitor of enoyl-CoA hydratase, has no impact on enzyme activity of BoxCmal. Crotonyl-CoA (0.2 mM), a potential substrate of enoyl-CoA hydratase (crotonase), is neither converted to 3-hydroxybutyryl-CoA nor does it inhibit the standard assay [Gescher 2005]
KM in Aromatoleum evansii: 0.017 mM for 2,3-dihydro-2,3-dihydroxybenzoyl-CoA [Gescher 2005]
kcat in Aromatoleum evansii: 20 s-1 for 2,3-dihydro-2,3-dihydroxybenzoyl-CoA [Gescher 2005]
Specific activity in Aromatoleum evansii: 4.9 µmol/min/mg [Gescher 2005]
Localisation in Aromatoleum evansii: cytosol [Gescher 2002]
Source tissue in Aromatoleum evansii: culture condition:benzoate-grown cell [Gescher 2005]
Subunits in Aromatoleum evansii: x * 61000, calculated from sequence [Gescher 2002]; homodimer (2 * 60000, SDS-PAGE) [Gescher 2005]
Molecular weight in Aromatoleum evansii: 61000 Da (x * 61000, calculated from sequence) [Gescher 2002]; 60000 Da (2 * 60000, SDS-PAGE) [Gescher 2005]; 120000 Da (gel filtration) [Gescher 2005]
pH optimum in Aromatoleum evansii: 9 [Gescher 2005]
pH range in Aromatoleum evansii: 7-11 (half maximal activity at pH 7 and pH 11) [Gescher 2005]
pI in Aromatoleum evansii: 5.44 (calculated from sequence) [Gescher 2002]; 5.6 [Gescher 2005]
Storage in Aromatoleum evansii: -20°C, the protein can be stored without appreciable loss of activity for months in the presence of 10% (v/v) glycerol [Gescher 2005]
Cloning in Aromatoleum evansii: the boxC gene is expressed in a recombinant Escherichia coli strain as a fusion protein with maltose binding protein (BoxCmal) [Gescher 2005]
Purification in Aromatoleum evansii: wild type and recombinant proteins [Gescher 2005]
Names used in Aromatoleum evansii: benzoyl-CoA oxidation component C [Gescher 2005]; BoxC [Gescher 2005, Rather 2010]; dihydrodiol transforming enzyme [Gescher 2005]; 2,3-epoxybenzoyl-CoA dihydrolase [Rather 2010]; benzoyl-CoA-dihydrodiol lyase (formerly termed) [Rather 2010]

Protein in Aromatoleum evansii KB740 (DSM Z6869): boxC (Q84HH6) [Rather 2010]
Substrates and products in Aromatoleum evansii KB740 (DSM Z6869): 2,3-dihydro-2,3-dihydroxybenzoyl-CoA + H2O -> 3,4-dehydroadipyl-CoA semialdehyde + formate (2,3-dihydro-2,3-dihydroxybenzoyl-CoA is also named 2,3-epoxybenzoyl-CoA) [Rather 2010]

References:
[Gescher 2002] Gescher, J.; Zaar, A.; Mohamed, M.; Schägger, H.; Fuchs, G. Genes coding for a new pathway of aerobic benzoate metabolism in Azoarcus evansii (2002), J. Bacteriol., 184, 6301-6315.
[Gescher 2005] Gescher, J.; Eisenreich, W.; Wörth, J.; Bacher, A.; Fuchs, G. Aerobic benzoyl-CoA catabolic pathway in Azoarcus evansii: studies on the non-oxygenolytic ring cleavage enzyme (2005), Mol. Microbiol., 56, 1586-1600.
[Rather 2010] Rather, L.J.; Knapp, B.; Haehnel, W.; Fuchs, G. Coenzyme A-dependent aerobic metabolism of benzoate via epoxide formation (2010), J. Biol. Chem., 285, 20615-20624.